Possible Homo sapiens genes, matched automatically to the figure's text: IL6, IL6R, IL6ST, LRPPRC

Caption: IL-6 classical and trans-signaling pathways. a IL-6 binds to cells that express both the membrane bound IL-6R gp130 and trigger the activation of the JAK/STAT signaling pathway. This type of signaling is called classical signaling. b In cells that express only gp130 but not IL-6R, IL-6 binds to soluble IL-6R (sIL-6R) and the complex in turn bind to gp130 to trigger the activation of intracellular signaling. This type of signaling is called trans-signaling. The sIL-6R is released by proteolytic cleavage of the IL-6R membrane bound precursor by the metalloproteases ADAM10 and 17. A natural form of gp130 is able to bind to the sIL-6R bound to IL-6 with comparable affinity and mediates inhibition of IL-6 trans-signaling
Paper: Skeletal muscle wasting and renewal: a pivotal role of myokine IL-6. José E. Belizário, et al. Springerplus. 2016;5:619. PMC4870483, F2
Pathway figure: IL-6 classical and trans-signaling pathways
